2-aminoethylcysteine (cpd28122) in ModelSEED biochemistry

formula C5H13N2O2S, charge 1, mass 164.0; SMILES [NH3+]CCSC[C@H]([NH3+])C(=O)[O-]; InChIKey GHSJKUNUIHUPDF-BYPYZUCNSA-O

Synonyms: 4-thialysine; S-(2-aminoethyl)-L-cysteine; S-L-aminoethyl cysteine; S-(beta-aminoethyl)-L-cysteine; aminoethylcysteine; gamma-thialysine; thialysine; thiosine

MetaCyc S-2-AMINOETHYL-L-CYSTEINE; ChEBI 156132

Formed in:
- H+ [outside] + 2-aminoethylcysteine [inside] <=> H+ [inside] + 2-aminoethylcysteine [outside] (rxn59332)
Consumed in:
- NAD + 2-aminoethylcysteine => NADH + NH3 + 2 H+ + (4S)-5,6-dihydro-4H-1,3-thiazine-4-carboxylate (rxn55745)
- Acetyl-CoA + 2-aminoethylcysteine <=> CoA + H+ + S-(2-acetamidoethyl)-L-cysteine (rxn55746)
- H2O + NAD + 2-aminoethylcysteine <=> NADH + NH3 + H+ + S-(acetaldehyde)-L-cysteine (rxn55811)